dkk2
Organism: Xenopus tropicalis

Receptors in cell-cell communication lists:
kremen1: listed by ConnectomeDB2025; inferred from the human pair; PMID 23484855
kremen2: listed by ConnectomeDB2025; inferred from the human pair; PMID 12527209
lrp6: listed by ConnectomeDB2025; PMID 11357136, 11742004, 12527209